Equation: beta-D-galactofuranosyl-(1->5)-beta-D-galactofuranosyl-(1->4)-alpha-L-rhamnosyl-(1->3)-N-acetyl-alpha-D-glucosaminyl-diphospho-trans,octa-cis-decaprenol + 28 UDP-alpha-D-galactofuranose = [beta-D-galactofuranosyl-(1->5)-beta-D-galactofuranosyl-(1->6)]14-beta-D-galactofuranosyl-(1->5)-beta-D-galactofuranosyl-(1->4)-alpha-L-rhamnopyranosyl-(1->3)-N-acetyl-alpha-D-glucosaminyl-diphospho-trans,octa-cis-decaprenol + 28 UDP + 28 H(+)
Left side:
- beta-D-galactofuranosyl-(1->5)-beta-D-galactofuranosyl-(1->4)-alpha-L-rhamnosyl-(1->3)-N-acetyl-alpha-D-glucosaminyl-diphospho-trans,octa-cis-decaprenol [β-D-Galf-(1→5)-β-D-Galf-(1→4)-α-L-Rhap-(1→3)-α-D-GlcpNAc-1-diphospho-trans,octacis-decaprenol(2−)]: CHEBI:67210; formula C76H125NO26P2, charge -2; SMILES CC(=O)N[C@H]1[C@@H](OP(=O)([O-])OP(=O)([O-])OC/C=C(/C)CC/C=C(/C)CC/C=C(/C)CC/C=C(/C)CC/C=C(/C)CC/C=C(/C)CC/C=C(/C)CC/C=C(/C)CC/C=C(\C)CCC=C(C)C)O[C@H](CO)[C@@H](O)[C@@H]1O[C@@H]1O[C@@H](C)[C@H](O[C@@H]2O[C@@H]([C@@H](CO)O[C@@H]3O[C@@H]([C@H](O)CO)[C@H](O)[C@H]3O)[C@H](O)[C@H]2O)[C@@H](O)[C@H]1O
- 28 x UDP-alpha-D-galactofuranose [UDP-α-D-galactofuranose(2−)]: CHEBI:66915; formula C15H22N2O17P2, charge -2; SMILES O=c1ccn([C@@H]2O[C@H](COP(=O)([O-])OP(=O)([O-])O[C@H]3O[C@@H]([C@H](O)CO)[C@H](O)[C@H]3O)[C@@H](O)[C@H]2O)c(=O)[nH]1
Right side:
- [beta-D-galactofuranosyl-(1->5)-beta-D-galactofuranosyl-(1->6)]14-beta-D-galactofuranosyl-(1->5)-beta-D-galactofuranosyl-(1->4)-alpha-L-rhamnopyranosyl-(1->3)-N-acetyl-alpha-D-glucosaminyl-diphospho-trans,octa-cis-decaprenol [[β-D-Galf-(1→5)-β-D-Galf-(1→6)]14-β-D-Galf-(1→5)-β-D-Galf-(1→4)-α-L-Rhap-(1→3)-α-D-GlcpNAc-1-diphospho-trans,octacis-decaprenol(2−)]: CHEBI:67212; formula C244H405NO166P2, charge -2; SMILES CC(=O)N[C@H]1[C@@H](OP(=O)([O-])OP(=O)([O-])OC/C=C(/C)CC/C=C(/C)CC/C=C(/C)CC/C=C(/C)CC/C=C(/C)CC/C=C(/C)CC/C=C(/C)CC/C=C(/C)CC/C=C(\C)CCC=C(C)C)O[C@H](CO)[C@@H](O)[C@@H]1O[C@@H]1O[C@@H](C)[C@H](O[C@@H]2O[C@@H]([C@@H](CO)O[C@@H]3O[C@@H]([C@H](O)CO[C@@H]4O[C@@H]([C@@H](CO)O[C@@H]5O[C@@H]([C@H](O)CO[C@@H]6O[C@@H]([C@@H](CO)O[C@@H]7O[C@@H]([C@H](O)CO[C@@H]8O[C@@H]([C@@H](CO)O[C@@H]9O[C@@H]([C@H](O)CO[C@@H]%10O[C@@H]([C@@H](CO)O[C@@H]%11O[C@@H]([C@H](O)CO[C@@H]%12O[C@@H]([C@@H](CO)O[C@@H]%13O[C@@H]([C@H](O)CO[C@@H]%14O[C@@H]([C@@H](CO)O[C@@H]%15O[C@@H]([C@H](O)CO[C@@H]%16O[C@@H]([C@@H](CO)O[C@@H]%17O[C@@H]([C@H](O)CO[C@@H]%18O[C@@H]([C@@H](CO)O[C@@H]%19O[C@@H]([C@H](O)CO[C@@H]%20O[C@@H]([C@@H](CO)O[C@@H]%21O[C@@H]([C@H](O)CO[C@@H]%22O[C@@H]([C@@H](CO)O[C@@H]%23O[C@@H]([C@H](O)CO[C@@H]%24O[C@@H]([C@@H](CO)O[C@@H]%25O[C@@H]([C@H](O)CO[C@@H]%26O[C@@H]([C@@H](CO)O[C@@H]%27O[C@@H]([C@H](O)CO[C@@H]%28O[C@@H]([C@@H](CO)O[C@@H]%29O[C@@H]([C@H](O)CO[C@@H]%30O[C@@H]([C@@H](CO)O[C@@H]%31O[C@@H]([C@H](O)CO)[C@H](O)[C@H]%31O)[C@H](O)[C@H]%30O)[C@H](O)[C@H]%29O)[C@H](O)[C@H]%28O)[C@H](O)[C@H]%27O)[C@H](O)[C@H]%26O)[C@H](O)[C@H]%25O)[C@H](O)[C@H]%24O)[C@H](O)[C@H]%23O)[C@H](O)[C@H]%22O)[C@H](O)[C@H]%21O)[C@H](O)[C@H]%20O)[C@H](O)[C@H]%19O)[C@H](O)[C@H]%18O)[C@H](O)[C@H]%17O)[C@H](O)[C@H]%16O)[C@H](O)[C@H]%15O)[C@H](O)[C@H]%14O)[C@H](O)[C@H]%13O)[C@H](O)[C@H]%12O)[C@H](O)[C@H]%11O)[C@H](O)[C@H]%10O)[C@H](O)[C@H]9O)[C@H](O)[C@H]8O)[C@H](O)[C@H]7O)[C@H](O)[C@H]6O)[C@H](O)[C@H]5O)[C@H](O)[C@H]4O)[C@H](O)[C@H]3O)[C@H](O)[C@H]2O)[C@@H](O)[C@H]1O
- 28 x UDP [UDP(3−)]: CHEBI:58223; formula C9H11N2O12P2, charge -3; SMILES O=c1ccn([C@@H]2O[C@H](COP(=O)([O-])OP(=O)([O-])[O-])[C@@H](O)[C@H]2O)c(=O)[nH]1
- 28 x H(+) [hydron]: CHEBI:15378; formula H, charge 1; SMILES [H+]
Reaction SMILES (left to right): [H][C@@]1([C@H](O)CO)O[C@@H](O[C@H](CO)[C@]2([H])O[C@@H](O[C@@H]3[C@@H](O)[C@@H](O)[C@H](O[C@H]4[C@H](O)[C@@H](CO)O[C@H](OP(=O)([O-])OP(=O)([O-])OC/C=C(/C)CC/C=C(/C)CC/C=C(/C)CC/C=C(/C)CC/C=C(/C)CC/C=C(/C)CC/C=C(/C)CC/C=C(/C)CC/C=C(\C)CCC=C(C)C)[C@@H]4NC(C)=O)O[C@H]3C)[C@H](O)[C@H]2O)[C@H](O)[C@H]1O.[H][C@@]1([C@H](O)CO)O[C@H](OP(=O)([O-])OP(=O)([O-])OC[C@H]2O[C@@H](N3C=CC(=O)NC3=O)[C@H](O)[C@@H]2O)[C@H](O)[C@H]1O.[H][C@@]1([C@H](O)CO)O[C@H](OP(=O)([O-])OP(=O)([O-])OC[C@H]2O[C@@H](N3C=CC(=O)NC3=O)[C@H](O)[C@@H]2O)[C@H](O)[C@H]1O.[H][C@@]1([C@H](O)CO)O[C@H](OP(=O)([O-])OP(=O)([O-])OC[C@H]2O[C@@H](N3C=CC(=O)NC3=O)[C@H](O)[C@@H]2O)[C@H](O)[C@H]1O.[H][C@@]1([C@H](O)CO)O[C@H](OP(=O)([O-])OP(=O)([O-])OC[C@H]2O[C@@H](N3C=CC(=O)NC3=O)[C@H](O)[C@@H]2O)[C@H](O)[C@H]1O.[H][C@@]1([C@H](O)CO)O[C@H](OP(=O)([O-])OP(=O)([O-])OC[C@H]2O[C@@H](N3C=CC(=O)NC3=O)[C@H](O)[C@@H]2O)[C@H](O)[C@H]1O.[H][C@@]1([C@H](O)CO)O[C@H](OP(=O)([O-])OP(=O)([O-])OC[C@H]2O[C@@H](N3C=CC(=O)NC3=O)[C@H](O)[C@@H]2O)[C@H](O)[C@H]1O.[H][C@@]1([C@H](O)CO)O[C@H](OP(=O)([O-])OP(=O)([O-])OC[C@H]2O[C@@H](N3C=CC(=O)NC3=O)[C@H](O)[C@@H]2O)[C@H](O)[C@H]1O.[H][C@@]1([C@H](O)CO)O[C@H](OP(=O)([O-])OP(=O)([O-])OC[C@H]2O[C@@H](N3C=CC(=O)NC3=O)[C@H](O)[C@@H]2O)[C@H](O)[C@H]1O.[H][C@@]1([C@H](O)CO)O[C@H](OP(=O)([O-])OP(=O)([O-])OC[C@H]2O[C@@H](N3C=CC(=O)NC3=O)[C@H](O)[C@@H]2O)[C@H](O)[C@H]1O.[H][C@@]1([C@H](O)CO)O[C@H](OP(=O)([O-])OP(=O)([O-])OC[C@H]2O[C@@H](N3C=CC(=O)NC3=O)[C@H](O)[C@@H]2O)[C@H](O)[C@H]1O.[H][C@@]1([C@H](O)CO)O[C@H](OP(=O)([O-])OP(=O)([O-])OC[C@H]2O[C@@H](N3C=CC(=O)NC3=O)[C@H](O)[C@@H]2O)[C@H](O)[C@H]1O.[H][C@@]1([C@H](O)CO)O[C@H](OP(=O)([O-])OP(=O)([O-])OC[C@H]2O[C@@H](N3C=CC(=O)NC3=O)[C@H](O)[C@@H]2O)[C@H](O)[C@H]1O.[H][C@@]1([C@H](O)CO)O[C@H](OP(=O)([O-])OP(=O)([O-])OC[C@H]2O[C@@H](N3C=CC(=O)NC3=O)[C@H](O)[C@@H]2O)[C@H](O)[C@H]1O.[H][C@@]1([C@H](O)CO)O[C@H](OP(=O)([O-])OP(=O)([O-])OC[C@H]2O[C@@H](N3C=CC(=O)NC3=O)[C@H](O)[C@@H]2O)[C@H](O)[C@H]1O.[H][C@@]1([C@H](O)CO)O[C@H](OP(=O)([O-])OP(=O)([O-])OC[C@H]2O[C@@H](N3C=CC(=O)NC3=O)[C@H](O)[C@@H]2O)[C@H](O)[C@H]1O.[H][C@@]1([C@H](O)CO)O[C@H](OP(=O)([O-])OP(=O)([O-])OC[C@H]2O[C@@H](N3C=CC(=O)NC3=O)[C@H](O)[C@@H]2O)[C@H](O)[C@H]1O.[H][C@@]1([C@H](O)CO)O[C@H](OP(=O)([O-])OP(=O)([O-])OC[C@H]2O[C@@H](N3C=CC(=O)NC3=O)[C@H](O)[C@@H]2O)[C@H](O)[C@H]1O.[H][C@@]1([C@H](O)CO)O[C@H](OP(=O)([O-])OP(=O)([O-])OC[C@H]2O[C@@H](N3C=CC(=O)NC3=O)[C@H](O)[C@@H]2O)[C@H](O)[C@H]1O.[H][C@@]1([C@H](O)CO)O[C@H](OP(=O)([O-])OP(=O)([O-])OC[C@H]2O[C@@H](N3C=CC(=O)NC3=O)[C@H](O)[C@@H]2O)[C@H](O)[C@H]1O.[H][C@@]1([C@H](O)CO)O[C@H](OP(=O)([O-])OP(=O)([O-])OC[C@H]2O[C@@H](N3C=CC(=O)NC3=O)[C@H](O)[C@@H]2O)[C@H](O)[C@H]1O.[H][C@@]1([C@H](O)CO)O[C@H](OP(=O)([O-])OP(=O)([O-])OC[C@H]2O[C@@H](N3C=CC(=O)NC3=O)[C@H](O)[C@@H]2O)[C@H](O)[C@H]1O.[H][C@@]1([C@H](O)CO)O[C@H](OP(=O)([O-])OP(=O)([O-])OC[C@H]2O[C@@H](N3C=CC(=O)NC3=O)[C@H](O)[C@@H]2O)[C@H](O)[C@H]1O.[H][C@@]1([C@H](O)CO)O[C@H](OP(=O)([O-])OP(=O)([O-])OC[C@H]2O[C@@H](N3C=CC(=O)NC3=O)[C@H](O)[C@@H]2O)[C@H](O)[C@H]1O.[H][C@@]1([C@H](O)CO)O[C@H](OP(=O)([O-])OP(=O)([O-])OC[C@H]2O[C@@H](N3C=CC(=O)NC3=O)[C@H](O)[C@@H]2O)[C@H](O)[C@H]1O.[H][C@@]1([C@H](O)CO)O[C@H](OP(=O)([O-])OP(=O)([O-])OC[C@H]2O[C@@H](N3C=CC(=O)NC3=O)[C@H](O)[C@@H]2O)[C@H](O)[C@H]1O.[H][C@@]1([C@H](O)CO)O[C@H](OP(=O)([O-])OP(=O)([O-])OC[C@H]2O[C@@H](N3C=CC(=O)NC3=O)[C@H](O)[C@@H]2O)[C@H](O)[C@H]1O.[H][C@@]1([C@H](O)CO)O[C@H](OP(=O)([O-])OP(=O)([O-])OC[C@H]2O[C@@H](N3C=CC(=O)NC3=O)[C@H](O)[C@@H]2O)[C@H](O)[C@H]1O.[H][C@@]1([C@H](O)CO)O[C@H](OP(=O)([O-])OP(=O)([O-])OC[C@H]2O[C@@H](N3C=CC(=O)NC3=O)[C@H](O)[C@@H]2O)[C@H](O)[C@H]1O>>[H][C@@]1([C@H](O)CO)O[C@@H](O[C@H](CO)[C@]2([H])O[C@@H](OC[C@@H](O)[C@]3([H])O[C@@H](O[C@H](CO)[C@]4([H])O[C@@H](OC[C@@H](O)[C@]5([H])O[C@@H](O[C@H](CO)[C@]6([H])O[C@@H](OC[C@@H](O)[C@]7([H])O[C@@H](O[C@H](CO)[C@]8([H])O[C@@H](OC[C@@H](O)[C@]9([H])O[C@@H](O[C@H](CO)[C@]%10([H])O[C@@H](OC[C@@H](O)[C@]%11([H])O[C@@H](O[C@H](CO)[C@]%12([H])O[C@@H](OC[C@@H](O)[C@]%13([H])O[C@@H](O[C@H](CO)[C@]%14([H])O[C@@H](OC[C@@H](O)[C@]%15([H])O[C@@H](O[C@H](CO)[C@]%16([H])O[C@@H](OC[C@@H](O)[C@]%17([H])O[C@@H](O[C@H](CO)[C@]%18([H])O[C@@H](OC[C@@H](O)[C@]%19([H])O[C@@H](O[C@H](CO)[C@]%20([H])O[C@@H](OC[C@@H](O)[C@]%21([H])O[C@@H](O[C@H](CO)[C@]%22([H])O[C@@H](OC[C@@H](O)[C@]%23([H])O[C@@H](O[C@H](CO)[C@]%24([H])O[C@@H](OC[C@@H](O)[C@]%25([H])O[C@@H](O[C@H](CO)[C@]%26([H])O[C@@H](OC[C@@H](O)[C@]%27([H])O[C@@H](O[C@H](CO)[C@]%28([H])O[C@@H](OC[C@@H](O)[C@]%29([H])O[C@@H](O[C@H](CO)[C@]%30([H])O[C@@H](O[C@@H]%31[C@@H](O)[C@@H](O)[C@H](O[C@H]%32[C@H](O)[C@@H](CO)O[C@H](OP(=O)([O-])OP(=O)([O-])OC/C=C(/C)CC/C=C(/C)CC/C=C(/C)CC/C=C(/C)CC/C=C(/C)CC/C=C(/C)CC/C=C(/C)CC/C=C(/C)CC/C=C(\C)CCC=C(C)C)[C@@H]%32NC(C)=O)O[C@H]%31C)[C@H](O)[C@H]%30O)[C@H](O)[C@H]%29O)[C@H](O)[C@H]%28O)[C@H](O)[C@H]%27O)[C@H](O)[C@H]%26O)[C@H](O)[C@H]%25O)[C@H](O)[C@H]%24O)[C@H](O)[C@H]%23O)[C@H](O)[C@H]%22O)[C@H](O)[C@H]%21O)[C@H](O)[C@H]%20O)[C@H](O)[C@H]%19O)[C@H](O)[C@H]%18O)[C@H](O)[C@H]%17O)[C@H](O)[C@H]%16O)[C@H](O)[C@H]%15O)[C@H](O)[C@H]%14O)[C@H](O)[C@H]%13O)[C@H](O)[C@H]%12O)[C@H](O)[C@H]%11O)[C@H](O)[C@H]%10O)[C@H](O)[C@H]9O)[C@H](O)[C@H]8O)[C@H](O)[C@H]7O)[C@H](O)[C@H]6O)[C@H](O)[C@H]5O)[C@H](O)[C@H]4O)[C@H](O)[C@H]3O)[C@H](O)[C@H]2O)[C@H](O)[C@H]1O.O=C1C=CN([C@@H]2O[C@H](COP(=O)([O-])OP(=O)([O-])[O-])[C@@H](O)[C@H]2O)C(=O)N1.O=C1C=CN([C@@H]2O[C@H](COP(=O)([O-])OP(=O)([O-])[O-])[C@@H](O)[C@H]2O)C(=O)N1.O=C1C=CN([C@@H]2O[C@H](COP(=O)([O-])OP(=O)([O-])[O-])[C@@H](O)[C@H]2O)C(=O)N1.O=C1C=CN([C@@H]2O[C@H](COP(=O)([O-])OP(=O)([O-])[O-])[C@@H](O)[C@H]2O)C(=O)N1.O=C1C=CN([C@@H]2O[C@H](COP(=O)([O-])OP(=O)([O-])[O-])[C@@H](O)[C@H]2O)C(=O)N1.O=C1C=CN([C@@H]2O[C@H](COP(=O)([O-])OP(=O)([O-])[O-])[C@@H](O)[C@H]2O)C(=O)N1.O=C1C=CN([C@@H]2O[C@H](COP(=O)([O-])OP(=O)([O-])[O-])[C@@H](O)[C@H]2O)C(=O)N1.O=C1C=CN([C@@H]2O[C@H](COP(=O)([O-])OP(=O)([O-])[O-])[C@@H](O)[C@H]2O)C(=O)N1.O=C1C=CN([C@@H]2O[C@H](COP(=O)([O-])OP(=O)([O-])[O-])[C@@H](O)[C@H]2O)C(=O)N1.O=C1C=CN([C@@H]2O[C@H](COP(=O)([O-])OP(=O)([O-])[O-])[C@@H](O)[C@H]2O)C(=O)N1.O=C1C=CN([C@@H]2O[C@H](COP(=O)([O-])OP(=O)([O-])[O-])[C@@H](O)[C@H]2O)C(=O)N1.O=C1C=CN([C@@H]2O[C@H](COP(=O)([O-])OP(=O)([O-])[O-])[C@@H](O)[C@H]2O)C(=O)N1.O=C1C=CN([C@@H]2O[C@H](COP(=O)([O-])OP(=O)([O-])[O-])[C@@H](O)[C@H]2O)C(=O)N1.O=C1C=CN([C@@H]2O[C@H](COP(=O)([O-])OP(=O)([O-])[O-])[C@@H](O)[C@H]2O)C(=O)N1.O=C1C=CN([C@@H]2O[C@H](COP(=O)([O-])OP(=O)([O-])[O-])[C@@H](O)[C@H]2O)C(=O)N1.O=C1C=CN([C@@H]2O[C@H](COP(=O)([O-])OP(=O)([O-])[O-])[C@@H](O)[C@H]2O)C(=O)N1.O=C1C=CN([C@@H]2O[C@H](COP(=O)([O-])OP(=O)([O-])[O-])[C@@H](O)[C@H]2O)C(=O)N1.O=C1C=CN([C@@H]2O[C@H](COP(=O)([O-])OP(=O)([O-])[O-])[C@@H](O)[C@H]2O)C(=O)N1.O=C1C=CN([C@@H]2O[C@H](COP(=O)([O-])OP(=O)([O-])[O-])[C@@H](O)[C@H]2O)C(=O)N1.O=C1C=CN([C@@H]2O[C@H](COP(=O)([O-])OP(=O)([O-])[O-])[C@@H](O)[C@H]2O)C(=O)N1.O=C1C=CN([C@@H]2O[C@H](COP(=O)([O-])OP(=O)([O-])[O-])[C@@H](O)[C@H]2O)C(=O)N1.O=C1C=CN([C@@H]2O[C@H](COP(=O)([O-])OP(=O)([O-])[O-])[C@@H](O)[C@H]2O)C(=O)N1.O=C1C=CN([C@@H]2O[C@H](COP(=O)([O-])OP(=O)([O-])[O-])[C@@H](O)[C@H]2O)C(=O)N1.O=C1C=CN([C@@H]2O[C@H](COP(=O)([O-])OP(=O)([O-])[O-])[C@@H](O)[C@H]2O)C(=O)N1.O=C1C=CN([C@@H]2O[C@H](COP(=O)([O-])OP(=O)([O-])[O-])[C@@H](O)[C@H]2O)C(=O)N1.O=C1C=CN([C@@H]2O[C@H](COP(=O)([O-])OP(=O)([O-])[O-])[C@@H](O)[C@H]2O)C(=O)N1.O=C1C=CN([C@@H]2O[C@H](COP(=O)([O-])OP(=O)([O-])[O-])[C@@H](O)[C@H]2O)C(=O)N1.O=C1C=CN([C@@H]2O[C@H](COP(=O)([O-])OP(=O)([O-])[O-])[C@@H](O)[C@H]2O)C(=O)N1.[H+].[H+].[H+].[H+].[H+].[H+].[H+].[H+].[H+].[H+].[H+].[H+].[H+].[H+].[H+].[H+].[H+].[H+].[H+].[H+].[H+].[H+].[H+].[H+].[H+].[H+].[H+].[H+]
Status: approved, chemically balanced.

Enzymes curated in Swiss-Prot (2 proteins, 2 organisms):
- Mycobacterium tuberculosis (strain ATCC 25618 / H37Rv): glfT2 (O53585; experimental; PMID:18055597, PMID:19571009, PMID:16704275)
- Mycolicibacterium smegmatis (strain ATCC 700084 / mc(2)155) (Mycobacterium smegmatis): glfT2 (A0R628; by similarity)

Literature: PMID:22707726, PMID:19571009, PMID:16704275, PMID:18423586

Enzyme classification: EC 2.4.1.288, galactofuranosylgalactofuranosylrhamnosyl-N-acetylglucosaminyl-diphospho-decaprenol beta-1,5/1,6-galactofuranosyltransferase
Cross-references: MetaCyc RXN-11077
Rhea entry RHEA:34391.
